Ortholog: NADPH:quinone reductase
KEGG ortholog K00359
Symbol: qorA
EC: 1.6.5.5

## Functional classification
KEGG Orthology (KO) > Not Included in Pathway or Brite > Unclassified: metabolism > Enzymes with EC numbers
Enzymes > 1. Oxidoreductases > 1.6  Acting on NADH or NADPH > 1.6.5  With a quinone or similar compound as acceptor > 1.6.5.5  NADPH:quinone reductase

## Genes in model organisms
Bacillus subtilis subsp. subtilis 168: yfmJ

## Cross-references
COG: COG2130
GO: 0003960

## References
Maruyama A et al. Oxidative-stress-inducible qorA encodes an NADPH-dependent quinone oxidoreductase catalysing a one-electron reduction in Staphylococcus aureus. Microbiology 149:389-98 (2003) doi:10.1099/mic.0.25796-0
